Possible Homo sapiens genes, matched automatically to the figure's text: AKT2, AKT3, AKT1, IRS1, PIK3CA, PIK3CG, PIK3R3, PIK3R4, PIK3CB, PIK3CD, PIK3R5, PIK3R6, IRS2, PRKG1

Caption: Schematic diagram illustrating the molecular events that take place in the bladder mucosa and detrusor, leading to the impairment of insulin-induced detrusor relaxation in metabolic syndrome (MS)-associated overactive bladder. High fructose diet induces hyperphosphorylation of IRS1 and IRS2, resulting in insulin resistance and the subsequent downregulation of the PI3K/Akt/eNOS signalling pathway and NO production in the mucosa. This is followed by the suppression of cGMP activity, and expression and level of PDE5 in the detrusor, leading to impairment of insulin-induced detrusor relaxation. Tadalafil treatment may ameliorate the MS-associated bladder overactivity through restoring insulin-activated detrusor relaxation via molecular repertories that are associated with increased eNOS phosphorylation in the bladder mucosa, restoration of urinary NO availability and detrusor cGMP level.
Paper: Tadalafil ameliorates bladder overactivity by restoring insulin-activated detrusor relaxation via the bladder mucosal IRS/PI3K/AKT/eNOS pathway in fructose-fed rats. Wei-Chia Lee, et al. Sci Rep. 2021;11:8202. PMC8050041, F4
Pathway figure: Schematic diagram illustrating the molecular events that take place in the bladder mucosa and detrusor, leading to the impairment of insulin-induced detrusor relaxation in metabolic syndrome (MS)-associated overactive bladder
